MNXR194022: reaction in the MetaNetX namespace

Reaction: PMF (MNXM01) [side 1] + beta-D-Gal-(1->3)-alpha-L-FucNAc-(1->3)-alpha-D-GlcNAc-PP-undecaprenol (MNXM1132699) [side 2] = PMF (MNXM01) [side 2] + beta-D-Gal-(1->3)-alpha-L-FucNAc-(1->3)-alpha-D-GlcNAc-PP-undecaprenol (MNXM1132699) [side 1]
Mass and charge balanced. Transport between compartments.
Compounds:
- PMF (MNXM01; mnx:PMF), H, charge 1, SMILES [H+]
- beta-D-Gal-(1->3)-alpha-L-FucNAc-(1->3)-alpha-D-GlcNAc-PP-undecaprenol (MNXM1132699; metacycM:CPD-24046), C77H126N2O21P2, charge -2, SMILES CC(=O)N[C@@H]1[C@H](O[C@H]2[C@H](O)[C@@H](CO)O[C@H](OP(=O)([O-])OP(=O)([O-])OC/C=C(/C)CC/C=C(/C)CC/C=C(/C)CC/C=C(/C)CC/C=C(/C)CC/C=C(/C)CC/C=C(/C)CC/C=C(/C)CC/C=C(\C)CC/C=C(\C)CCC=C(C)C)[C@@H]2NC(C)=O)O[C@@H](C)[C@@H](O)[C@H]1O[C@@H]1O[C@H](CO)[C@H](O)[C@H](O)[C@H]1O
EC numbers: 7.5.99.a

The same reaction in each source database:
- MetaCyc TRANS-RXN-442: beta-D-Gal-(1->3)-alpha-L-FucNAc-(1->3)-alpha-D-GlcNAc-PP-undecaprenol [inside] + H+ [outside] => beta-D-Gal-(1->3)-alpha-L-FucNAc-(1->3)-alpha-D-GlcNAc-PP-undecaprenol [outside] + H+ [inside]
